BAHCC1 (Homo sapiens): relations recorded in Comparative Toxicogenomics Database
Pathway Commons computed the links between genes from records about chemicals. Many just mean that two genes share a chemical or a treatment in the cited papers.

BAHCC1 has its state changed by AQP7 [PMID 11972053, 32406909]; AQP9 [PMID 11972053, 19341753, 32406909]; AS3MT [PMID 28537708, 32406909]; CTSL [PMID 23968587, 32406909]; GSTO1 [PMID 16930657, 32406909]; PNP [PMID 12928150, 19248796, 32406909]; SLCO1B1 [PMID 16479312, 32406909].
BAHCC1 is affected by 17beta-estradiol [PMID 31614463]; Delta(9)-tetrahydrocannabinol [PMID 29691375]; FR900359 [PMID 37730182]; N(alpha)-methyl-L-tryptophan [PMID 31054353]; acrylamide [PMID 32763439]; aflatoxin B1 [PMID 30157460]; all-trans-retinoic acid [PMID 23724009, 33167477]; arsenite(3-) [PMID 32406909]; benzo[a]pyrene [PMID 27901495, 30157460]; bis(2-ethylhexyl) phthalate [PMID 31163220]; bisphenol A [PMID 31601247]; butanal [PMID 26079696]; cisplatin [PMID 27392435, 27594783]; copper(II) sulfate [PMID 19549813]; dicrotophos [PMID 28302478]; fulvestrant [PMID 31601247]; hydrogen peroxide [PMID 20044591]; iron dichloride [PMID 35984750]; methylmercury chloride [PMID 28001369]; ozone [PMID 35430440]; sunitinib [PMID 31533062]; valproic acid [PMID 28001369, 29154799].
BAHCC1 is in a complex with G3BP1.